arachidonate metabolites biosynthesis

Organisms with evidence: Homo sapiens
Source: MetaCyc
The source copy stores no step order; order and directions below are inferred from shared metabolites.

Identifier: PWY-8397
Pathway class: Fatty Acid and Lipid Biosynthesis
Expected taxonomic range: Eukaryota

Reactions in order:
1. a [glycerolipid]-arachidonate + H2O => arachidonate + a glycerolipid + H+ (EC 3.1.1.4; RXN-23520)
   no enzyme is linked to this step in the database
2. arachidonate + oxygen => (5S)-HPETE (EC 1.13.11.34; ARACHIDONATE-5-LIPOXYGENASE-RXN)
   enzyme: arachidonate 5-lipoxygenase [Homo sapiens], encoded by ALOX5 (P09917)
3. (5S)-HPETE => leukotriene A4 + H2O (EC 1.13.11.34; RXN-8647)
   enzyme: arachidonate 5-lipoxygenase [Homo sapiens], encoded by ALOX5 (P09917)
4. leukotriene A4 + glutathione => leukotriene-C4 (EC 4.4.1.20; LEUKOTRIENE-C4-SYNTHASE-RXN)
   enzyme: leukotriene C4 synthase [Homo sapiens], encoded by LTC4S (Q16873); located in membrane
5. leukotriene-C4 + H2O => leukotriene-D4 + L-glutamate (EC 3.4.19.14; RXN-12825)
   enzyme: leukotriene-C4 γ-glutamate hydrolase, gene not recorded
6. leukotriene-D4 + H2O => glycine + leukotriene-E4 (EC 3.4.13.19; RXN66-337)
   enzyme: LTE4 dipeptidase [Homo sapiens], encoded by DPEP1 (P16444)
   enzyme: LTD4 dipeptidase 2 [Homo sapiens], encoded by DPEP2 (UNQ284/PRO323)
7. leukotriene-E4 => 11-trans leukotriene E4 (RXN-23437)
   no enzyme is linked to this step in the database
8. arachidonate + 2 oxygen + a reduced unknown electron carrier => prostaglandin-H2 + H2O + an oxidized unknown electron carrier (EC 1.14.99.1; PROSTAGLANDIN-ENDOPEROXIDE-SYNTHASE-RXN)
   enzyme: prostaglandin G/H synthase [Homo sapiens], encoded by PTGS1 (P23219); located in membrane
   enzyme: prostaglandin G/H synthase [Homo sapiens], encoded by PTGS2 (P35354); located in membrane, cytoplasm
   follows step 1
9. prostaglandin-H2 + a reduced thioredoxin => prostaglandin F2α + an oxidized thioredoxin (EC 1.11.1.20; RXN-12122)
   no enzyme is linked to this step in the database
10. prostaglandin F2α + NAD+ => 15-dehydro-prostaglandin F2alpha + NADH + H+ (EC 1.1.1.141; RXN-21138)
   enzyme: prostaglandin F2a 15-dehydrogenase, gene not recorded
11. 15-dehydro-prostaglandin F2alpha + NADPH + H+ => 15-dehydro-13,14-dihydro-prostaglandin F2alpha + NADP+ (EC 1.3.1.48; RXN-23392)
   no enzyme is linked to this step in the database
12. prostaglandin-H2 => prostaglandin D2 (EC 5.3.99.2; PROSTAGLANDIN-D-SYNTHASE-RXN)
   enzyme: prostaglandin-H2 D-isomerase [Homo sapiens], encoded by PTGDS (P41222); located in membrane
   enzyme: prostaglandin D synthase [Homo sapiens], encoded by HPGDS (O60760); located in cytoplasm
   follows step 8
13. prostaglandin D2 + NADPH + H+ => 11-epi-prostaglandin F2alpha + NADP+ (RXN-23402)
   no enzyme is linked to this step in the database
14. 11-epi-prostaglandin F2alpha => 15-dehydro-13,14-dihydro-prostaglandin F2alpha (RXN-23403)
   no enzyme is linked to this step in the database
15. 15-dehydro-13,14-dihydro-prostaglandin F2alpha + a reduced unknown electron carrier => 13,14-dihydro-prostaglandin F2alpha + an oxidized unknown electron carrier (RXN-23394)
   enzyme: 13,14-dihydroprostaglandin F2 alpha synthetase, gene not recorded
   follows step 11
16. prostaglandin D2 => prostaglandin J2 + H2O (RXN-23405)
   no enzyme is linked to this step in the database
   follows step 12
17. prostaglandin J2 => delta12,14-prostaglandin J2 (RXN-23406)
   no enzyme is linked to this step in the database
18. delta12,14-prostaglandin J2 => 15-deoxy-delta12,14-prostaglandin J2 + H2O (RXN-23407)
   no enzyme is linked to this step in the database
19. prostaglandin-H2 => prostaglandin E2 (EC 5.3.99.3; PROSTAGLANDIN-E-SYNTHASE-RXN)
   enzyme: prostaglandin E synthase [Homo sapiens], encoded by PTGES (O14684); located in membrane
   enzyme: prostaglandin E synthase [Homo sapiens], encoded by PTGES2 (Q9H7Z7), PTGES3 (Q15185)
   follows step 8
20. prostaglandin E2 + NAD+ => 15-dehydro-prostaglandin E2 + NADH + H+ (EC 1.1.1.141; 1.1.1.141-RXN)
   enzyme: prostaglandin E2 dehydrogenase [NAD+], gene not recorded
21. 15-dehydro-prostaglandin E2 + NAD(P)H + H+ => (5Z)-(15S)-11-α-hydroxy-9,15-dioxoprostanoate + NAD(P)+ (EC 1.3.1.48; 15-OXOPROSTAGLANDIN-13-REDUCTASE-RXN)
   enzyme: Prostaglandin reductase 2, gene not recorded
22. (5Z)-(15S)-11-α-hydroxy-9,15-dioxoprostanoate => bicyclo prostaglandin E2 + H2O (RXN-23410)
   no enzyme is linked to this step in the database
23. leukotriene-D4 => 11-trans-leukotriene D4 (RXN-23436)
   no enzyme is linked to this step in the database
   follows step 5
24. leukotriene A4 + H2O => leukotriene B4 (EC 3.3.2.6; LEUKOTRIENE-A4-HYDROLASE-RXN)
   enzyme: leukotriene A-4 hydrolase [Homo sapiens], encoded by LTA4H (P09960)
   follows step 3
25. leukotriene B4 + oxygen + a reduced [NADPH-hemoprotein reductase] => 20-hydroxy-leukotriene B4 + an oxidized [NADPH-hemoprotein reductase] + H2O (EC 1.14.14.94; LEUKOTRIENE-B4-20-MONOOXYGENASE-RXN)
   enzyme: leukotriene B4 ω-hydroxylase [Homo sapiens], encoded by CYP4F2 (P78329)
26. 20-hydroxy-leukotriene B4 + 2 oxygen + 2 reduced [NADPH-hemoprotein reductase] => 20-carboxy-leukotriene B4 + 2 oxidized [NADPH-hemoprotein reductase] + 3 H2O + H+ (EC 1.14.14.94; RXN-23440)
   enzyme: leukotriene B4 omega-hydroxylase, gene not recorded
27. prostaglandin-H2 => prostaglandin I2 (EC 5.3.99.4; PROSTAGLANDIN-I-SYNTHASE-RXN)
   enzyme: prostacyclin synthase [Homo sapiens], encoded by PTGIS (Q16647); located in membrane, endoplasmic reticulum
   follows step 8
28. prostaglandin I2 + H2O => 6-oxoprostaglandin F1alpha (RXN-23398)
   no enzyme is linked to this step in the database
29. 6-oxoprostaglandin F1alpha + NADP+ => 6-oxo-prostaglandin E1 + NADPH + H+ (RXN-23399)
   no enzyme is linked to this step in the database
30. prostaglandin E2 => prostaglandin A2 + H2O (RXN-22183)
   no enzyme is linked to this step in the database
   follows step 19
31. prostaglandin A2 => prostaglandin B2 (RXN-23415)
   no enzyme is linked to this step in the database
32. arachidonate + oxygen => (15R)-HPETE (EC 1.13.11.-; RXN-23393)
   no enzyme is linked to this step in the database
   follows step 1
33. (15R)-HPETE + 2 glutathione => (15R)-hydroxyicosapentaenoate + glutathione disulfide + H2O (EC 1.11.1.12; RXN-23395)
   no enzyme is linked to this step in the database
34. (15R)-hydroxyicosapentaenoate + oxygen => 15 epi-lipoxin A4 (RXN-23396)
   no enzyme is linked to this step in the database
35. prostaglandin D2 => 2,3-dinor-11-epi-prostaglandin F2alpha (RXN-23400)
   no enzyme is linked to this step in the database
   follows step 12
36. prostaglandin D2 => 15-dehydro-13,14-dihydro-prostaglandin D2 (RXN-23401)
   no enzyme is linked to this step in the database
   follows step 12
37. prostaglandin F2α => 2,3,4,5-tetranor-prostaglandin FM (RXN-23404)
   no enzyme is linked to this step in the database
   follows step 9
38. prostaglandin D2 + NADP+ => prostaglandin K2 + NADPH + H+ (RXN-23408)
   no enzyme is linked to this step in the database
   follows step 12
39. prostaglandin E2 + NADP+ => prostaglandin K2 + NADPH + H+ (RXN-23409)
   no enzyme is linked to this step in the database
   follows step 19
40. prostaglandin E2 => 11-epi-prostaglandin E2 (RXN-23411)
   no enzyme is linked to this step in the database
   follows step 19
41. prostaglandin E2 + oxygen + a reduced [NADPH-hemoprotein reductase] => 20-hydroxyprostaglandin E2 + H2O + an oxidized [NADPH-hemoprotein reductase] (EC 1.14.14.-; RXN-23412)
   no enzyme is linked to this step in the database
   follows step 19
42. prostaglandin E2 => tetranor-PGEM (RXN-23413)
   no enzyme is linked to this step in the database
   follows step 19
43. prostaglandin-H2 => thromboxane A2 (EC 5.3.99.5; THROMBOXANE-A-SYNTHASE-RXN)
   enzyme: thromboxane-A synthase [Homo sapiens], encoded by TBXAS1 (P24557); located in membrane
   follows step 8
44. thromboxane A2 + H2O => thromboxane B2 (RXN-23416)
   no enzyme is linked to this step in the database
45. arachidonate + oxygen => (15S)-HPETE (EC 1.13.11.33; ARACHIDONATE-15-LIPOXYGENASE-RXN)
   enzyme: 15S-HETE synthase [Homo sapiens], encoded by ALOX15 (P16050); located in plasma membrane (sensu Animalia)
   follows step 1
46. (15S)-HPETE + 2 glutathione => (15S)-hydroxyarachidonate + H2O + glutathione disulfide (EC 1.11.1.12; RXN66-490)
   enzyme: phospholipid-hydroperoxide glutathione peroxidase GPX4, gene not recorded
47. NAD(P)H + 15-KETE + H+ <=> NAD(P)+ + (15S)-hydroxyarachidonate (EC 1.1.1.232; 1.1.1.232-RXN)
   enzyme: 15-hydroxylated arachidonate dehydrogenase, gene not recorded
48. (15S)-hydroxyarachidonate + oxygen => lipoxin A4 (EC 1.13.11.33; RXN-23428)
   no enzyme is linked to this step in the database
   follows step 46
49. (15S)-hydroxyarachidonate + oxygen + a reduced unknown electron carrier => 8,15-diHETE + an oxidized unknown electron carrier + H2O (RXN-23430)
   no enzyme is linked to this step in the database
   follows step 46, 47
50. arachidonate + oxygen => (12S)-HPETE (EC 1.13.11.31; ARACHIDONATE-12-LIPOXYGENASE-RXN)
   enzyme: arachidonate 12-lipoxygenase [Homo sapiens], encoded by ALOX12 (P18054)
   follows step 1
51. (12S)-HPETE + 2 glutathione => (12S)-hydroxyarachidonate + H2O + glutathione disulfide (EC 1.11.1.12; RXN-20569)
   enzyme: phospholipid-hydroperoxide glutathione peroxidase GPX4, gene not recorded
52. (12S)-hydroxyarachidonate + NADP+ => 12-KETE + NADPH + H+ (EC 1.1.1.-; RXN-23432)
   no enzyme is linked to this step in the database
53. (5S)-HPETE + 2 glutathione => (5S)-hydroxyarachidonate + H2O + glutathione disulfide (EC 1.11.1.12; RXN-20570)
   enzyme: phospholipid-hydroperoxide glutathione peroxidase GPX4, gene not recorded
   follows step 2
54. (5S)-hydroxyarachidonate + oxygen + a reduced unknown electron carrier => 5(S),15(S)-diHETE + an oxidized unknown electron carrier + H2O (RXN-23434)
   no enzyme is linked to this step in the database
55. (5S)-hydroxyarachidonate + NADP+ => 5-oxo-ETE + NADPH + H+ (EC 1.1.1.M76; RXN-22994)
   no enzyme is linked to this step in the database
   follows step 53
56. leukotriene A4 + H2O => 6-trans-leukotriene B4 (RXN-23435)
   no enzyme is linked to this step in the database
   follows step 3
57. prostaglandin-H2 => 12S-HHTrE + malondialdehyde (EC 5.3.99.5; RXN-23397)
   enzyme: 12S-HHTre synthase, gene not recorded
   follows step 8
58. arachidonate + oxygen + a reduced [NADPH-hemoprotein reductase] => 5,6-epoxyarachidonate + H2O + an oxidized [NADPH-hemoprotein reductase] (EC 1.14.14.M19; RXN-19055)
   enzyme: arachidonate 5,6 epoxidase [Homo sapiens], encoded by CYP2J2 (P51589)
   follows step 1
59. 5,6-epoxyarachidonate + H2O => 5,6-DiHETrE (EC 3.3.2.10; RXN-23422)
   enzyme: 5,6-EET epoxide hydrolase, gene not recorded
60. arachidonate + oxygen + a reduced [NADPH-hemoprotein reductase] => 8,9-epoxyarachidonate + H2O + an oxidized [NADPH-hemoprotein reductase] (EC 1.14.14.M19; RXN-19056)
   enzyme: arachidonate 8,9 epoxidase [Homo sapiens], encoded by CYP2J2 (P51589)
   follows step 1
61. 8,9-epoxyarachidonate + H2O => 8,9-DiHETrE (EC 3.3.2.10; RXN-23424)
   enzyme: 8,9-EET epoxide hydrolase, gene not recorded
62. arachidonate + oxygen + a reduced [NADPH-hemoprotein reductase] => 11,12-epoxyarachidonate + H2O + an oxidized [NADPH-hemoprotein reductase] (EC 1.14.14.M19; RXN-19057)
   enzyme: arachidonate 11,12 epoxidase [Homo sapiens], encoded by CYP2J2 (P51589)
   follows step 1
63. 11,12-epoxyarachidonate + H2O => 11,12-DiHETrE (EC 3.3.2.10; RXN-23425)
   enzyme: 11,12-EET epoxide hydrolase, gene not recorded
64. arachidonate + oxygen + a reduced [NADPH-hemoprotein reductase] => 14,15-epoxyarachidonate + H2O + an oxidized [NADPH-hemoprotein reductase] (EC 1.14.14.M19; RXN-19058)
   enzyme: arachidonate 14,15 epoxidase [Homo sapiens], encoded by CYP2J2 (P51589)
   follows step 1
65. 14,15-epoxyarachidonate + H2O => 14,15-DiHETrE (EC 3.3.2.10; RXN-23426)
   enzyme: 15,15-EET epoxide hydrolase, gene not recorded
66. (15S)-HPETE + L-cysteine + H+ => eoxin E4 + H2O (RXN-23427)
   no enzyme is linked to this step in the database
   follows step 45
67. (12S)-HPETE => (5Z,9E,14Z)-(8R,11S,12S)-11,12-epoxy-8-hydroxyicosa-5,9,14-trienoate (EC 5.4.4.7; RXN-14948)
   enzyme: hydroperoxy icosatetraenoate isomerase (hydroperoxide isomerase ALOXE3), gene not recorded
   follows step 50
68. oxygen + arachidonate => (8S)-HPETE (EC 1.13.11.40; ARACHIDONATE-8-LIPOXYGENASE-RXN)
   no enzyme is linked to this step in the database
   follows step 1
69. (8S)-HPETE + 2 glutathione => 8(S)-HETE + H2O + glutathione disulfide (EC 1.11.1.12; RXN-23433)
   no enzyme is linked to this step in the database
70. arachidonate + oxygen + H2O => 8-epi-prostaglandin F2α (RXN-23417; spontaneous)
   follows step 1
71. arachidonate + oxygen + H2O => 5-iso prostaglandin F2α-VI (RXN-23418; spontaneous)
   follows step 1
72. arachidonate + oxygen + H2O => 11-HETE + hydrogen peroxide (RXN-23419)
   no enzyme is linked to this step in the database
   follows step 1
73. arachidonate + a reduced [NADPH-hemoprotein reductase] + oxygen => 20-hydroxyarachidonate + an oxidized [NADPH-hemoprotein reductase] + H2O (EC 1.14.14.-; RXN-19677)
   enzyme: arachidonate ω-hydroxylase [Homo sapiens], encoded by CYP4F2 (P78329)
   follows step 1
74. arachidonate + a reduced [NADPH-hemoprotein reductase] + oxygen => 9-HETE + an oxidized [NADPH-hemoprotein reductase] + H2O (EC 1.14.14.-; RXN-23420)
   no enzyme is linked to this step in the database
   follows step 1

Genes (18): ALOX5, LTC4S, DPEP1, DPEP2, PTGS1, PTGS2, PTGDS, HPGDS, PTGES, PTGES2, PTGES3, LTA4H, CYP4F2, PTGIS, TBXAS1, ALOX15, ALOX12, CYP2J2
